Ankrah2021 - Genome scale metabolic model of Drosophila gut microbe Acetobacter fabarum (BioModels MODEL2002040002): Vitamin B7 (biotin) biosynthesis
Organism: Acetobacter fabarum
15 reactions and 12 genes.

reaction | equation | compartment | EC | gene rule | PMID
Malonyl-CoA methyltransferase | S-Adenosyl-L-methionine + Malonyl-CoA -> S-Adenosyl-L-homocysteine + malonyl-CoA methyl ester | cytoplasm | 2.1.1.197 | HK20_00905 | -
3-Oxo-glutaryl-[ACP] methyl ester synthase | H+ + Malonyl-[acyl-carrier protein] + malonyl-CoA methyl ester -> CO2 + CoA + 3-Oxo-glutaryl-[acyl-carrier protein] methyl ester | cytoplasm | - | HK20_11550 | -
3-Oxo-glutaryl-[ACP] methyl ester reductase | H+ + NADPH + 3-Oxo-glutaryl-[acyl-carrier protein] methyl ester -> 3-Hydroxyglutaryl-[acyl-carrier protein] methyl ester + NADP+ | cytoplasm | 1.1.1.100 | HK20_01370 | -
3-Oxo-glutaryl-[ACP] methyl ester dehydratase | 3-Hydroxyglutaryl-[acyl-carrier protein] methyl ester -> Enoylglutaryl-[acyl-carrier protein] methyl ester + H2O | cytoplasm | 4.2.1.59 | HK20_09800 | -
Enoylglutaryl-[ACP] methyl ester reductase | Enoylglutaryl-[acyl-carrier protein] methyl ester + H+ + NADPH -> Glutaryl-[acyl-carrier protein] methyl ester + NADP+ | cytoplasm | 1.3.1.10 | HK20_01200 | -
3-Oxo-pimeloyl-[ACP] methyl ester synthase | Glutaryl-[acyl-carrier protein] methyl ester + H+ + Malonyl-[acyl-carrier protein] -> acyl carrier protein + CO2 + 3-Oxo-pimeloyl-[acyl-carrier protein] methyl ester | cytoplasm | 2.3.1.179 | HK20_01360 | -
3-Oxo-pimeloyl-[ACP] methyl ester reductase | H+ + NADPH + 3-Oxo-pimeloyl-[acyl-carrier protein] methyl ester -> 3-Hydroxypimeloyl-[acyl-carrier protein] methyl ester + NADP+ | cytoplasm | 1.1.1.100 | HK20_01370 | -
3-Oxo-pimeloyl-[ACP] methyl ester dehydratase | 3-Hydroxypimeloyl-[acyl-carrier protein] methyl ester -> Enoylpimeloyl-[acyl-carrier protein] methyl ester + H2O | cytoplasm | 4.2.1.59 | HK20_09800 | -
Enoylpimeloyl-[ACP] methyl ester reductase | Enoylpimeloyl-[acyl-carrier protein] methyl ester + H+ + NADPH -> NADP+ + Pimeloyl-[acyl-carrier protein] methyl ester | cytoplasm | 1.3.1.10 | HK20_01200 | -
Pimeloyl-[ACP] methyl ester esterase | H2O + Pimeloyl-[acyl-carrier protein] methyl ester -> Methanol + Pimeloyl-[acyl-carrier protein] | cytoplasm | 3.1.1.85 | HK20_00900 | -
8-amino-7-oxononanoate synthase | L-Alanine + Pimeloyl-[acyl-carrier protein] -> 8-Amino-7-oxononanoate + acyl carrier protein + CO2 | cytoplasm | 2.3.1.47 | HK20_11120 or HK20_00895 | -
Adenosylmethionine-8-amino-7-oxononanoate transaminase | 8-Amino-7-oxononanoate + S-Adenosyl-L-methionine <-> S-Adenosyl-4-methylthio-2-oxobutanoate + 7,8-Diaminononanoate | cytoplasm | 2.6.1.62 | HK20_00890 or HK20_06615 | -
Dethiobiotin synthase | ATP + CO2 + 7,8-Diaminononanoate -> ADP + Dethiobiotin + 3 H+ + Phosphate | cytoplasm | 6.3.3.3 | HK20_00905 | -
Biotin synthase | [2Fe-2S] iron-sulfur cluster + S-Adenosyl-L-methionine + Dethiobiotin -> [2Fe-1S] desulfurated iron-sulfur cluster + Biotin + 5'-Deoxyadenosine + H+ + L-Methionine | cytoplasm | 2.8.1.6 | HK20_01235 | -
8-amino-7-oxononanoate synthase | L-Alanine + H+ + Pimeloyl-CoA -> 8-Amino-7-oxononanoate + CO2 + CoA | cytoplasm | 2.3.1.47 | HK20_11120 or HK20_00895 | -

Genes: HK20_00905, HK20_11550, HK20_01370, HK20_09800, HK20_01200, HK20_01360, HK20_00900, HK20_11120, HK20_00895, HK20_00890, HK20_06615, HK20_01235